8-(4-chlorophenylthio)guanosine 3',5'-cyclic monophosphorothioate
Rattus norvegicus, Comparative Toxicogenomics Database, MeSH C090860

Interactions in context:
- 8-(4-chlorophenylthio)guanosine 3',5'-cyclic monophosphorothioate binds to and results in decreased activity of PRKG1 protein (PMID 19542178)
- 8-(4-chlorophenylthio)guanosine 3',5'-cyclic monophosphorothioate results in decreased phosphorylation of and results in decreased activity of XDH protein (PMID 11278616)
